Cnpy3 (MGI:MGI:1919279)
GO-CAM causal activity model. Organism: Mus musculus.

Annotated activities:
- Cnpy3 has signaling receptor binding; input Tlr4 [physical interaction: PMID 16338228]